Possible Homo sapiens genes, matched automatically to the figure's text: TIPARP, BAX, BAK1, TP53

Caption: Hypothetical model of the Hsp70 function on the response to doxorubicin treatment, in the cytoplasm and nucleus. Doxorubicin translocates to the nucleus and produces DNA damages that promote the activated p53-apoptotic pathway via p53, Bax, caspase-9, and caspase-3
Paper: Hsp70 regulates the doxorubicin-mediated heart failure in Hsp70-transgenic mice. Katerina Naka K, et al. Cell Stress Chaperones. 2014 Nov;19(6):853-864. PMC4389845, F8
Pathway figure: Hypothetical model of the Hsp70 function on the response to doxorubicin treatment, in the cytoplasm and nucleus
